MNXR99786: reaction in the MetaNetX namespace

Reaction: UDP + Lnbl4n4m2masn = UDP-alpha-D-galactose + Nbl4n4m2masn
Not balanced or not checked.
Compounds:
- UDP (MNXM1102128; chebi:58223), C9H11N2O12P2, charge -3, SMILES O=C1C=CN([C@@H]2O[C@H](COP(=O)([O-])OP(=O)([O-])[O-])[C@@H](O)[C@H]2O)C(=O)N1
- Lnbl4n4m2masn (MNXM164893; biggM:lnbl4n4m2masn)
- UDP-alpha-D-galactose (MNXM1104754; chebi:66914), C15H22N2O17P2, charge -2, SMILES O=C1C=CN([C@@H]2O[C@H](COP(=O)([O-])OP(=O)([O-])O[C@H]3O[C@H](CO)[C@H](O)[C@H](O)[C@H]3O)[C@@H](O)[C@H]2O)C(=O)N1
- Nbl4n4m2masn (MNXM164999; biggM:nbl4n4m2masn)

The same reaction in each source database:
- BiGG G14N15g: H+ + UDP C9H11N2O12P2 + Lnbl4n4m2masn[g] = UDPgalactose + Nbl4n4m2masn[g]
